WDFY3 (WD repeat and FYVE domain containing 3)
Signalling relations curated in SPIKE. Organism: Homo sapiens.

Downstream: WDFY3 activates (+) PI3P by physical interaction [Filimonenko 2010, PMID 20417604]
Downstream: WDFY3 activates (+) PIP3 by physical interaction [Filimonenko 2010, PMID 20417604]
Downstream: WDFY3 activates (+) Atg5/12/16 by physical interaction, acting on ATG12 [Filimonenko 2010, PMID 20417604]
Downstream: WDFY3 activates (+) LC3-PE by physical interaction, acting on PE [Filimonenko 2010, PMID 20417604]
Downstream: WDFY3 activates (+) SQSTM1 by physical interaction [Clausen 2010, PMID 20168092] [Filimonenko 2010, PMID 20417604]